RHEA:76023: 18-hydroxycortisol + 2 reduced [adrenodoxin] + O2 + 2 H(+) = 18-oxocortisol + 2 oxidized [adrenodoxin] + 2 H2O

Left side:
- 18-hydroxycortisol: CHEBI:89455; formula C21H30O6, charge 0; SMILES C[C@]12CCC(=O)C=C1CC[C@@H]1[C@@H]2[C@@H](O)C[C@@]2(CO)[C@H]1CC[C@]2(O)C(=O)CO
- O2 [dioxygen]: CHEBI:15379; formula O2, charge 0; SMILES O=O
- 2 x reduced [adrenodoxin]: GENERIC:9998; reactive part [2Fe-2S](1+) (CHEBI:33738)
- 2 x H(+) [hydron]: CHEBI:15378; formula H, charge 1; SMILES [H+]
Right side:
- 18-oxocortisol: CHEBI:89213; formula C21H28O6, charge 0; SMILES C[C@]12CCC(=O)C=C1CC[C@@H]1[C@@H]2[C@@H](O)C[C@@]2(C=O)[C@H]1CC[C@]2(O)C(=O)CO
- 2 x oxidized [adrenodoxin]: GENERIC:9999; reactive part [2Fe-2S](2+) (CHEBI:33737)
- 2 x H2O [water]: CHEBI:15377; formula H2O, charge 0; SMILES O
Reaction SMILES (left to right): [H][C@@]12CC[C@](O)(C(=O)CO)[C@@]1(CO)C[C@H](O)[C@@]1([H])[C@@]2([H])CC/C2=C/C(=O)CC[C@@]21C.S1[Fe]S[Fe+]1.S1[Fe]S[Fe+]1.O=O.[H+].[H+]>>[H][C@@]12CC[C@](O)(C(=O)CO)[C@@]1(C=O)C[C@H](O)[C@@]1([H])[C@@]2([H])CC/C2=C/C(=O)CC[C@@]21C.S1[Fe+]S[Fe+]1.S1[Fe+]S[Fe+]1.[H]O[H].[H]O[H]
Status: approved, chemically balanced.

Enzymes curated in Swiss-Prot (4 proteins, 4 organisms):
- Homo sapiens (Human): CYP11B2, Cytochrome P450 11B2, mitochondrial (P19099; physiological direction left-to-right; curator inference; PMID:15356073, PMID:9814482)
- Mesocricetus auratus (Golden hamster): CYP11B2, Cytochrome P450 11B2, mitochondrial (Q64658; physiological direction left-to-right; by similarity)
- Mus musculus (Mouse): Cyp11b2, Cytochrome P450 11B2, mitochondrial (P15539; physiological direction left-to-right; by similarity)
- Rattus norvegicus (Rat): Cyp11b2, Cytochrome P450 11B2, mitochondrial (P30099; physiological direction left-to-right; by similarity)

Literature: PMID:9814482, PMID:15356073
